Target: MYH3
Organism: Homo sapiens
Identifier: P11055
Protein name: Myosin-3

Regulation collected from pathway and interaction resources:
- TNFSF12 (Tumor necrosis factor ligand superfamily member 12) inhibits MYH3 [SIGNOR; PMID 17314137]
- GATA3 (Trans-acting T-cell-specific transcription factor GATA-3) induces transcription of MYH3 [HTRI, HTRIdb, DoRothEA confidence D; PMID 19559773]

Intercellular roles and location: intracellular